Regulog: MurR - Bacillales
Species: Bacillales
Database: RegPrecise 3
Biological process: N-acetylmuramate utilization
Effector: N-acetylmuramate-6-phosphate
Regulator family: RpiR
Regulator type: Transcription factor
Regulation mode: repressor
Genomes: Bacillus subtilis subsp. subtilis str. 168 (6 genes); Bacillus licheniformis DSM 13 (6 genes); Bacillus pumilus SAFR-032 (6 genes)
Most common sites: GTGAAATAAAATTTCAA, TTGAAATTATATTTCAG, CTGAAATATAATTTCAG

Regulated gene orthologs, most conserved first:
- murQ (N-acetylmuramic acid 6-phosphate etherase (EC 4.2.-.-)): 3 of 3 genomes (BSU01700, BLi00191, BPUM_0158)
- murR (Transcriptional regulator of muropeptide rescue pathway operon, RpiR family): 3 of 3 genomes (BSU01690, BLi00190, BPUM_0157)
- ybbF (PTS system, MurNAc-specific IIBC component (EC 2.7.1.69)): 3 of 3 genomes (BSU01680, BLi00189, BPUM_0156)
- amiE (Amidase of hydrolyzes the N-acetylmuramyl- L-Ala bond of MurNAc peptides): 3 of 3 genomes (BSU01670, BLi00188, BPUM_0155)
- nagZ (Beta--N-acetylglucosaminidase): 3 of 3 genomes (BSU01660, BLi00187, BPUM_0154)
- ybbC (Hypothetical protein): 3 of 3 genomes (BSU01650, BLi00186, BPUM_0153)
